Compound: (S)-N-[3-(3,4-Methylenedioxyphenyl)-2-(acetylthio)methyl-1-oxoprolyl]-(S)-alanine benzyl ester
KEGG compound C01316

## Properties
* Formula: C25H28N2O7S
* Exact mass: 500.1617
* Mol weight: 500.57

## Cross-references
* PubChem: 4531
* ChEBI: 431
* NIKKAJI: J2.732.432K
